transcriptional activation of dbpb from mrna
Signed pathway graph from BioCarta. Organism: Homo sapiens.

NSEP1 activates or gives rise to (+) NSEP1
Tyrosine Phosphatase activates or gives rise to (+) dbpB 30kD 0-0
dbpB/RNA strand is a complex of RNA strand, NSEP1
RNA strand is released or formed from F2 0-0, dbpB/RNA strand
dbpB 30kD 0-0 is released or formed from dbpB/RNA strand
dbpB 30kD 0-0 activates or gives rise to (+) dbpB 30kD 0-0
dbpB 30kD 0-0 activates transcription of (+) PDGFB; PROCR
dbpB 20kD 0-0 is released or formed from dbpB/RNA strand

Genes (4): F2, PDGFB, PROCR, YBX1